Organisms with evidence: not recorded in this copy
Source: PlantCyc 17.0

Reaction steps:
1. ATP + CMP <=> ADP + CDP (EC 2.7.4.14, 2.7.4.25)
   enzyme: cytidylate kinase [Arabidopsis thaliana], encoded by AT5G26667; evidence: PMID 9576794, 9784243. Note: The cDNA encoding a UMP/CMP kinase catalyzing the phosphorylation of uridine-5'-monophosphate (UMP) to form uridine-5'-diphosphate (UDP) was isolated from Arabidopsis thaliana. The enzyme expressed a comparable activity towards cytidine-5'-monophosphate (CMP) to form the corresponding diphosphate (CDP) and was therefore named UMP/CMP kinase. The data obtained fit a random Bi-Bi reaction mechanism. The molecular function was confirmed twofold, first by functional complementation of a UMP/CMP kinase deficient yeast mutant and second by characterization of the recombinant protein expressed in and purified from E. coli. Site-directed mutagenesis demonstrated the importance of the characteristic glycine-rich sequence GGPG(S/A)GK for ATP binding and enzyme catalysis.
2. ATP + CDP => ADP + CTP (EC 2.7.4.6)
   enzyme: CDP kinase [Arabidopsis thaliana], encoded by AT4G09320; evidence: PMID 15465053. Note: Nucleoside diphosphate kinase (NDPK) is a ubiquitous housekeeping enzyme that catalyzes the transfer of a γ-phosphoryl group from a nucleoside triphosphate (NTP) to a nucleoside diphosphate (NDP) via a transient phosphorylation of a conserved histidine residue. While all of the eukaryotic NDPKs are homohexamers, some of the prokaryotic enzymes are homotetramers. In plants, NDPKs are involved in responses to heat stress, UV-B light signaling, growth, reactive oxygen species signaling, and phytochrome signaling. Arabidopsis thaliana expresses four NDPKs, which have been named NDPK1, NDPK2, NDPK3 and NDPK4. The main difference among the different isoforms involves their regulation. For example. NDPK2 is activated by phytochromes, while NDPK1 is not. The NDPK1, NDPK2 and NDPK3 proteins were purified and crystalized, and the crystal structures were reported.
   enzyme: nucleoside-diphosphate kinase [Arabidopsis thaliana], encoded by AT5G63310; evidence: PMID 15465053, 15561724, 12506203, 15927941. Note: The cDNA encoding nucleoside diphosphate kinase 2 (AtNDK-2) was identified from Arabidopsis thaliana and recombinant expressed in E. coli. The molecular function of catalyzing the exchange transfer of a γ-phosphoryl group from a nucleoside triphosphate to a nucleoside diphosphate was confirmed with purified recombinant protein and the structure and mode of action demonstrated in the crystallized protein. AtNDK-2 has been shown to be involved in the phytochrome mediated growth and developmental processes by interacting with the C-terminal domain of phytochrome A (PhyA). In addition AtNDK-2 takes part in cellular redox regulation by interacting with activated mitogen-activated protein kinases (MAPKs) conferring tolerance to environmental stresses such as reactive oxygen species (ROS) accumulation. Furthermore, AtNDK-2 has been reported to be involved in auxin-regulated processes, particularly through the mediation of polar auxin transport.

Genes (3): AT5G26667, AT4G09320, AT5G63310

The pathway described above is: CMP phosphorylation

Identifier: PWY-7205
Pathway class: Pyrimidine Nucleotide Salvage
Part of: superpathway of pyrimidine ribonucleosides salvage
Linked pathways: CMP -> pyrimidine ribonucleosides salvage I
